# TTC8 (tetratricopeptide repeat domain 8)

Organism: Homo sapiens
Source: CollecTRI2
Regulator class: candidate transcription cofactor
Content: signed links from curated resources and from text mining of abstracts (ExTRI2); counts in brackets are statements of an increase or a decrease

Repressed targets (4):
- BBS2 (Bardet-Biedl syndrome 2): ExTRI2; PMID 29126234
- BBS4 (Bardet-Biedl syndrome 4): ExTRI2; PMID 29126234
- BBS1 (Bardet-Biedl syndrome 1): ExTRI2; PMID 29126234
- BBS5 (Bardet-Biedl syndrome 5): ExTRI2; PMID 29126234

Targets with no sign in the literature, given a negative sign by the database's default rules (1):
- VANGL2 (VANGL planar cell polarity protein 2): ExTRI2; PMID 25605782
